Organism: Homo sapiens
Source: CollecTRI2
Regulator class: other regulator or complex
Content: signed links from curated resources and from text mining of abstracts (ExTRI2); counts in brackets are statements of an increase or a decrease

Activated targets (8):
- CD44 (CD44 molecule (IN blood group)): SIGNOR (2 up, 0 down); PMID 21072196
- CORO1C (coronin 1C): SIGNOR (2 up, 0 down); PMID 21072196
- FOSL1 (FOS like 1, AP-1 transcription factor subunit): SIGNOR (2 up, 0 down); PMID 21072196
- KLF6 (KLF transcription factor 6): SIGNOR (2 up, 0 down); PMID 21072196
- RAB3A (RAB3A, member RAS oncogene family): SIGNOR (2 up, 0 down); PMID 21072196
- SDC4 (syndecan 4): SIGNOR (2 up, 0 down); PMID 21072196
- THBS1 (thrombospondin 1): SIGNOR (2 up, 0 down); PMID 21072196
- TNFRSF12A (TNF receptor superfamily member 12A): SIGNOR (2 up, 0 down); PMID 21072196

Regulator: F2R (coagulation factor II thrombin receptor)
